lysine biosynthesis in an organism that the file does not name
Subsystem of OptFlux repository model iSR432, a genome-scale metabolic model of an organism that the file does not name. It holds 6 reactions.

1. aspartate-semialdehydedehydrogenase, EC 1.2.1.11
   L-Aspartate 4-semialdehyde + NADP+ + Phosphate <=> 4-Phospho-L-aspartate + H+ + NADPH  (cytosol)

2. aspartatekinase,irreversible, EC 2.7.2.4
   asp-L + ATP C10H12N5O13P3 => 4-Phospho-L-aspartate + ADP C10H12N5O10P2  (cytosol)

3. dihydrodipicolinatesynthase, EC 4.2.1.52
   L-Aspartate 4-semialdehyde + Pyruvate => 2,3-Dihydrodipicolinate + H+ + 2 H2O  (cytosol)

4. dihydrodipicolinatereductase(NADPH), EC 1.3.1.26
   2,3-Dihydrodipicolinate + H+ + NADPH => NADP+ + 2,3,4,5-Tetrahydrodipicolinate  (cytosol)

5. diaminopimelatedehydrogenase, EC 1.4.1.16
   2 H+ + NADPH + Ammonium + 2,3,4,5-Tetrahydrodipicolinate => Meso-2,6-Diaminoheptanedioate + NADP+  (cytosol)

6. diaminopimelatedecarboxylase, EC 4.1.1.20
   Meso-2,6-Diaminoheptanedioate + H+ => CO2 + lys-L  (cytosol)